Relations of Homo sapiens PRKRIP1 in Comparative Toxicogenomics Database, through Pathway Commons

PRKRIP1 is affected by 2-methylcholine [PMID 21179406]; FR900359 [PMID 37730182]; Lactic Acid [PMID 30851411]; N(alpha)-methyl-L-tryptophan [PMID 31054353]; aflatoxin B1 [PMID 27153756]; all-trans-retinoic acid [PMID 23724009]; aristolochic acid A [PMID 33212167]; benzo[a]pyrene [PMID 27901495]; bisphenol A [PMID 25047013, 34947998]; cadmium atom [PMID 35301059]; carcinogenic agent [PMID 22269147]; copper(II) sulfate [PMID 19549813]; cyclosporin A [PMID 20106945]; cylindrospermopsin [PMID 24921660]; doxorubicin [PMID 29803840]; mercury dichloride [PMID 27188386]; methyl methanesulfonate [PMID 23649840, 26011545]; potassium dichromate [PMID 23718831]; quercetin [PMID 21632981]; tanespimycin [PMID 31370342]; thimerosal [PMID 27188386]; tunicamycin [PMID 22378314]; valproic acid [PMID 25979313, 29154799].